# BRDT
Organism: Homo sapiens

Complexes listed under this subunit:
1. BRDT x3 [PDB; PDB:7mrc, PDB:8cza, PDB:7l99, PDB:4kcx, PDB:5vbr, PDB:7mrg, PDB:5vbq, PDB:7bjy]